Organism: Rhizobium leguminosarum bv. trifolii

Member: Bifunctional protein FolD, gene folD, UniProt Q93E15, EC 1.5.1.5, 3.5.4.9
  (6R)-5,10-methylene-5,6,7,8-tetrahydrofolate + NADP(+) = (6R)-5,10-methenyltetrahydrofolate + NADPH [RHEA:22812]
  (6R)-5,10-methenyltetrahydrofolate + H2O = (6R)-10-formyltetrahydrofolate + H(+) [RHEA:23700]
  Evidence for the pathway: by sequence model

Pathway: tetrahydrofolate interconversion (one-carbon metabolism) in Rhizobium leguminosarum bv. trifolii.
